An enzyme class
Reactions measured:
- NADP+ + D-Glucose <-> H+ + NADPH + D-Glucono-1,4-lactone
- NADP+ + D-Glucose <-> H+ + NADPH + D-Glucono-1,5-lactone

EC 1.1.1.119, glucose 1-dehydrogenase (NADP+) (SABIO-RK enzyme)
Other names: D-glucose:NADP+ 1-oxidoreductase; nicotinamide adenine dinucleotide phosphate-linked aldohexose dehydrogenase; NADP+-linked aldohexose dehydrogenase; NADP+-dependent glucose dehydrogenase; glucose 1-dehydrogenase (NADP+)
Class: Oxidoreductases > Acting on the CH-OH group of donors > With NAD(+) or NADP(+) as acceptor